Pathway figure: Gelsolin-like actin-capping protein has prognostic value and promotes tumorigenesis and epithelial-mesenchymal transition via the Hippo signaling pathway in human bladder cancer
Paper: Gelsolin-like actin-capping protein has prognostic value and promotes tumorigenesis and epithelial-mesenchymal transition via the Hippo signaling pathway in human bladder cancer. Lyu Zhaojie, et al. Ther Adv Med Oncol. 2019;11:1758835919841235. PMC6492362, F7
Automatic matches of the figure's words to Homo sapiens gene names (unchecked): MST1, SAV1, LATS1, LATS2, CAPG

Caption: The schematic diagram illustrating the proposed CAPG-regulated oncogenic mechanism in TCC tumorigenesis and metastasis.CAPG, gelsolin-like actin-capping protein; LATS1, large tumor suppressor 1; MOB1, Mps One binder 1; MST1, mammalian Hippo homolog1; SAV1, Salvador homolog 1; TCC, transitional cell carcinoma; TEAD, TEA Domain Transcription Factor; YAP, Yes-associated protein.
